Pathway figure: Efficient extracellular production of recombinant proteins in E. coli via enhancing expression of dacA on the genome
Paper: Efficient extracellular production of recombinant proteins in E. coli via enhancing expression of dacA on the genome. Haiquan Yang, et al. J Ind Microbiol Biotechnol. 2022 Jul;49(4):kuac016. PMC9338883, F1

Caption: Peptidoglycan synthesis in E. coli and the sequence of the promoter PdacA-3. (A) Biosynthesis pathway of peptidoglycan (Yang et al., ). UDP-N-acetylglucosamine 1-carboxyvinyltransferase, MurA; UDP-N-acetylmuramate dehydrogenase, MurB; UDP-N-acetylmuramate-alanine ligase, MurC; UDP-N-acetylmuramoylalanine–D-glutamate ligase, MurD; UDP-N-acetylmuramoyl-L-alanyl–D-glutamate-2,6-diaminopimelate ligase, MurE; UDP-N-acetylmuramoyl-tripeptide–D-alanyl-D-alanine ligase, MurF; phospho-N-acetylmuramoyl-pentapeptide-transferase, MraY; UDP-N-acetylglucosamine-acetylmuramyl-(pentapeptide) pyrophosphoryl-undecaprenol N-acetylglucosamine transferase, MurG; monofunctional glycosyltransferase, MtgA. (B) The sequence of the promoter PdacA-3 and one additional SD sequence introduction.
